tryptamine
Homo sapiens, Comparative Toxicogenomics Database, MeSH C030820

Tryptamine results in increased activity of protein:
- NR1I2 (PMID 33002526)
- TAAR1 (PMID 19725810)

Tryptamine results in decreased activity of protein:
- CYP2A6 (PMID 11353760)

Interactions in context:
- [tryptamine results in decreased activity of CYP2A6 protein] which results in decreased abundance of Cotinine (PMID 22498344)
- [tryptamine results in decreased activity of CYP2A6 protein] which results in decreased abundance of Nicotine metabolite (PMID 22498344)
- HTR2A gene SNP results in decreased susceptibility to tryptamine (PMID 16314884)
- HTR2A protein affects the susceptibility to tryptamine (PMID 16314884)
- tryptamine binds to and results in increased activity of HTR2A protein (PMID 16314884)
- MAOA protein results in decreased amination of tryptamine (PMID 26686552)
- [MAOA protein results in decreased amination of tryptamine] which results in increased chemical synthesis of indole-3-acetaldehyde (PMID 26686552)
- [[MAOA protein results in decreased amination of tryptamine] which results in increased chemical synthesis of indole-3-acetaldehyde] which results in increased chemical synthesis of 6-formylindolo(3,2-b)carbazole (PMID 26686552)
- MAOB protein results in decreased amination of tryptamine (PMID 26686552)
- [MAOB protein results in decreased amination of tryptamine] which results in increased chemical synthesis of indole-3-acetaldehyde (PMID 26686552)
- [[MAOB protein results in decreased amination of tryptamine] which results in increased chemical synthesis of indole-3-acetaldehyde] which results in increased chemical synthesis of 6-formylindolo(3,2-b)carbazole (PMID 26686552)
- Desipramine inhibits the reaction [SLC6A2 protein promotes the reaction [tryptamine results in increased activity of TAAR1 protein]] (PMID 17234900)
- indatraline inhibits the reaction [SLC6A2 protein promotes the reaction [tryptamine results in increased activity of TAAR1 protein]] (PMID 17234900)
- SLC6A2 protein promotes the reaction [tryptamine results in increased activity of TAAR1 protein] (PMID 17234900)
- indatraline inhibits the reaction [SLC6A3 protein promotes the reaction [tryptamine results in increased activity of TAAR1 protein]] (PMID 17234900)
- Methylphenidate inhibits the reaction [SLC6A3 protein promotes the reaction [tryptamine results in increased activity of TAAR1 protein]] (PMID 17234900)
- SLC6A3 protein promotes the reaction [tryptamine results in increased activity of TAAR1 protein] (PMID 17234900)
- Citalopram inhibits the reaction [SLC6A4 protein promotes the reaction [tryptamine results in increased activity of TAAR1 protein]] (PMID 17234900)
- indatraline inhibits the reaction [SLC6A4 protein promotes the reaction [tryptamine results in increased activity of TAAR1 protein]] (PMID 17234900)
- SLC6A4 protein promotes the reaction [tryptamine results in increased activity of TAAR1 protein] (PMID 17234900)
- [tryptamine results in increased activity of TAAR1 protein] which results in increased abundance of Cyclic AMP (PMID 19725810)

Effects on cell and tissue processes:
- [tryptamine results in decreased activity of CYP2A6 protein] which affects reactive oxygen species metabolic process, in Astrocytes, Cell Line (PMID 22498344)
